ROS1
Organism: Homo sapiens
Protein name: Proto-oncogene tyrosine-protein kinase ROS

Ligands in cell-cell communication lists:
- FGFR2 (Fibroblast growth factor receptor 2): listed by CellPhoneDB (via LIANA)